Complex: USP46-UAF1 complex
Species: Homo sapiens
Database: CORUM
Description: This complex is not involved in the regulation of the Fanconi anemia pathway.
Functions: nucleus; protein deubiquitination
Cell line: HeLa cells
Purification: anti tag coimmunoprecipitation; cosedimentation
Reference: PMID 19075014

Subunits (2):
- USP46 (ubiquitin specific peptidase 46): Ubiquitin carboxyl-terminal hydrolase 46; 1 copies
- WDR48 (WD repeat domain 48): WD repeat-containing protein 48; 1 copies
